Reactions with no subsystem in Corynebacterium striatum (part 5 of 7)
Subsystem of iCstr1197FB23 (BioModels MODEL2304270003), a genome-scale metabolic model of Corynebacterium striatum. It holds 966 reactions and 412 genes.

- Glycylphenylalanine (gly_phe__L_e) <-> Glycylphenylalanine (gly_phe__L_p) in the default. L GlyPhe transport via diffusion  extracellular to periplasm, no gene assigned.
- ATP + Glycylphenylalanine + H2O -> ADP + Glycylphenylalanine + H+ + Phosphate in the default. L Glycinilphenylalanin  Gly Phe  transport via ABC system  periplasm, encoded by I6J27_06475 and I6J27_06480.
- Glycylphenylalanine + H2O -> Glycine + L-Phenylalanine in the default. Hydrolysis of glycylphenylalanine (EC 3.4.11.2), encoded by I6J27_07165. MetaNetX MNXR143145.
- ATP + Glycylphenylalanine + H2O -> ADP + Glycylphenylalanine + Phosphate + H+ in the default. Gly-Phe ABC transporters, encoded by I6J27_06175.
- L glycinylserine (glyser_e) <-> L glycinylserine (glyser_p) in the default. L Glycinylserine transport via diffusion  extracellular to periplasm, no gene assigned.
- ATP + L glycinylserine + H2O -> ADP + L glycinylserine + H+ + Phosphate in the default. L Glycinylserine  Gly Ser  transport via ABC system  periplasm, encoded by I6J27_06475 and I6J27_06480.
- L glycinylserine + H2O -> Glycine + L-Serine in the default. Aminopeptidase  Gly Ser, encoded by I6J27_07165.
- ATP + (R)-3-Hydroxybutanoate + 2 L-Lysine + 2 NADP+ + 3.5 O2 + Octanoyl-CoA (n-C8:0CoA) + Salicylate + L-Serine -> ADP + Carboxymycobactin T (R=8 carbon, final carbon is carboxyl group) + CO2 + CoA + 5 H2O + 4 H+ + 2 NADPH + Phosphate in the default. MCBTS3, encoded by I6J27_04870. MetaNetX MNXR101410.
- Carboxymycobactin T (R=8 carbon, final carbon is carboxyl group) + Iron (Fe3+) -> Iron(III) chelated carboxymycobactin T (R=8 carbon, final carbon is carboxyl group) + 2 H+ in the default. CMCBTFL, encoded by I6J27_12415 and I6J27_10460 and I6J27_12420. MetaNetX MNXR96798.
- Iron(III) chelated carboxymycobactin T (R=8 carbon, final carbon is carboxyl group) + 2 H+ -> Carboxymycobactin T (R=8 carbon, final carbon is carboxyl group) + Iron (Fe3+) in the default. CMCBTFU, encoded by I6J27_12415 and I6J27_10460 and I6J27_12420. MetaNetX MNXR96799.
- Carboxymycobactin T (R=8 carbon, final carbon is carboxyl group) (cmcbtt_c) + H+ (h_p) -> Carboxymycobactin T (R=8 carbon, final carbon is carboxyl group) (cmcbtt_p) + H+ (h_c) in the default. Carboxymycobactin secretion  to periplasm, no gene assigned.
- Carboxymycobactin T (R=8 carbon, final carbon is carboxyl group) (cmcbtt_p) + H+ (h_p) -> Carboxymycobactin T (R=8 carbon, final carbon is carboxyl group) (cmcbtt_e) + H+ (h_c) in the default. Carboxymycobactin secretion  to extracellular, no gene assigned.
- ATP + Gly-Tyr + H2O -> ADP + Gly-Tyr + Phosphate + H+ in the default. Gly-Try ABC transporters, encoded by I6J27_06175.
- ATP + Glycine + H2O -> ADP + Glycine + H+ + Phosphate in the default. Glycine transport via ABC system, encoded by I6J27_08995 or I6J27_08990. MetaNetX MNXR100367.
- Glycine (gly_e) + H+ (h_e) -> Glycine (gly_c) + H+ (h_c) in the default. Glycine reversible transport via proton symport, encoded by I6J27_12845. Rhea 28899, 28900; MetaNetX MNXR100368.
- Glycine (gly_e) + Sodium (na1_e) -> Glycine (gly_c) + Sodium (na1_c) in the default. Glycine transport via sodium symport, encoded by I6J27_05465. MetaNetX MNXR100351.
- 6-Phospho-D-gluconate + H2O -> D-Gluconate + Phosphate in the default. Phosphogluconate phosphatase, encoded by I6J27_09605.
- ATP + Reduced glutathione + H2O -> ADP + Reduced glutathione + H+ + Phosphate in the default. Glutathione transport, encoded by I6J27_01475 or (I6J27_08570 and I6J27_08995) or (I6J27_08995 and I6J27_08990) or (I6J27_05655 and I6J27_05660 and I6J27_05665 and I6J27_05670).
- GTP + 3 H2O -> 2 5 Diamino 6 hydroxy 4 5 phosphoribosylamino pyrimidine + Formate + 2 H+ + Diphosphate in the default. GTP cyclohydrolase II, encoded by I6J27_09895. MetaNetX MNXR100454.
- 2 5 Diamino 6 hydroxy 4 5 phosphoribosylamino pyrimidine + H2O + H+ -> 5-Amino-6-(5'-phosphoribosylamino)uracil + Ammonium in the default. Diaminohydroxyphosphoribosylaminopyrimidine deaminase, encoded by I6J27_09905. MetaNetX MNXR97430.
- GTP + 2 H2O -> GMP + 2 H+ + 2 Phosphate in the default. GTP diphosphohydrolase (EC 3.6.1.5), encoded by I6J27_08805. MetaNetX MNXR100458.
- GTP + H2O + H+ -> Ammonium + XTP in the default. GTP amine hydrolysis (spontaneous), spontaneous (no gene). MetaNetX MNXR100459.
- Guanine (gua_e) + H+ (h_e) -> Guanine (gua_c) + H+ (h_c) in the default. Guanine reversible transport via proton symport, encoded by I6J27_12195. MetaNetX MNXR100466.
- CO2 + H2O <-> Carbonic acid in the default. Carboxylic acid dissociation, encoded by I6J27_05030. MetaNetX MNXR138493.
- H+ + Bicarbonate <-> Carbonic acid in the default. Carboxylic acid dissociation, spontaneous (no gene). MetaNetX MNXR138494.
- Hydrogen peroxide (h2o2_e) <-> Hydrogen peroxide (h2o2_p) in the default. Hydrogen peroxide transport via diffusion (external), spontaneous (no gene). MetaNetX MNXR98640.
- H2O (h2o_e) <-> H2O (h2o_c) in the default. H2O transport via diffusion, spontaneous (no gene). Rhea 29667, 29668; MetaNetX MNXR98641.
- H2O (h2o_e) <-> H2O (h2o_p) in the default. H2O transport via diffusion (extracellular to periplasm), spontaneous (no gene). Rhea 29667, 29668; MetaNetX MNXR98641.
- H2O (h2o_p) <-> H2O (h2o_c) in the default. H2O transport via diffusion (periplasm), spontaneous (no gene). Rhea 29667, 29668; MetaNetX MNXR98641.
- (R)-3-Hydroxybutyryl-CoA <-> Crotonoyl-CoA + H2O in the default. (3R)-3-Hydroxybutanoyl-CoA hydro-lyase (EC 4.2.1.55), encoded by I6J27_03695. MetaNetX MNXR94890.
- (R)-3-Hydroxybutyryl-CoA + H2O -> (R)-3-Hydroxybutanoate + CoA + H+ in the default. R hydroxy acyl CoA thioesterase  C40, encoded by I6J27_08755.
- Hexadecenoate (n-C16:1) (hdcea_e) -> Hexadecenoate (n-C16:1) (hdcea_p) in the default. Hexadecenoate transport via facilitated irreversible diffusion (extracellular to periplasm), no gene assigned. MetaNetX MNXR99102.
- L histidinylglycine (hisgly_e) <-> L histidinylglycine (hisgly_p) in the default. L Histidinylglycine transport via diffusion  extracellular to periplasm, no gene assigned.
- ATP + H2O + L histidinylglycine -> ADP + H+ + L histidinylglycine + Phosphate in the default. L Histidinylglycine  His Gly  transport via ABC system  periplasm, encoded by I6J27_06475 and I6J27_06480.
- H2O + L histidinylglycine -> Glycine + L-Histidine in the default. Aminopeptidase  His Gly, encoded by I6J27_07165.
- L histidinylhistidine (hishis_e) <-> L histidinylhistidine (hishis_p) in the default. L Histidinylhistidine transport via diffusion  extracellular to periplasm, no gene assigned.
- ATP + H2O + L histidinylhistidine -> ADP + H+ + L histidinylhistidine + Phosphate in the default. L Histidinylhistidine  His His  transport via ABC system  periplasm, encoded by I6J27_06475 and I6J27_06480.
- H2O + L histidinylhistidine -> 2 L-Histidine in the default. Aminopeptidase  His His, encoded by I6J27_07165.
- ATP + H2O + L-Histidine -> ADP + H+ + L-Histidine + Phosphate in the default. L-histidine transport via ABC system (EC 3.6.3.21), encoded by I6J27_08995 or I6J27_08990. Rhea 29891, 29892; MetaNetX MNXR100644.
- H2O + 2-Hydroxy-6-oxonona-2,4-diene-1,9-dioate -> H+ + 2-Oxopent-4-enoate + Succinate in the default. 2-hydroxy-6-ketonona-2,4-dienedioic acid hydrolase (EC 3.7.1.14), no gene assigned. MetaNetX MNXR138518.
- H2O + 2-Oxopent-4-enoate -> 4-Hydroxy-2-oxopentanoate in the default. 2-oxopent-4-enoate hydratase (EC 4.2.1.80), encoded by I6J27_03475. Rhea 22580, 22581; MetaNetX MNXR126136.
- 4-Amino-5-hydroxymethyl-2-methylpyrimidine + ATP + H2O -> 4-Amino-5-hydroxymethyl-2-methylpyrimidine + ADP + H+ + Phosphate in the default. Hydroxymethl pyrimidine phosphate ABC transport, encoded by I6J27_00495 and I6J27_00500.
- Sodium (na1_e) + Succinate (succ_e) -> Sodium (na1_c) + Succinate (succ_c) in the default. Na+/succinate symporter, encoded by I6J27_02340.
- 4-Hydroxyphenylacetate (4hphac_e) + H+ (h_e) -> 4-Hydroxyphenylacetate (4hphac_c) + H+ (h_c) in the default. Ydroxyphenylacetate transport in via proton symporter, no gene assigned. MetaNetX MNXR95020.
- 4-Hydroxyphenylacetate + FADH2 + O2 + 2 H+ -> 3-4-Dihydroxyphenylacetate + FAD + H2O in the default. 4 hydroxyphenylacetate 3 monooxygenase FADH2 (EC 1.14.14.9), no gene assigned. MetaNetX MNXR95018.
- 3-(3-hydroxy-phenyl)propionate (3hpppn_e) <-> 3-(3-hydroxy-phenyl)propionate (3hpppn_p) in the default. 3-(3-hydroxyphenyl)propionate transport via diffusion (extracellular to periplasm), no gene assigned. MetaNetX MNXR100697.
- 3-(3-hydroxy-phenyl)propionate (3hpppn_p) + H+ (h_p) -> 3-(3-hydroxy-phenyl)propionate (3hpppn_c) + H+ (h_c) in the default. 3-(3-hydroxyphenyl)propionate transport via proton symport, reversible (periplasm), encoded by I6J27_05150. Rhea 28907, 28908; MetaNetX MNXR100696.
- 3-Phosphohydroxypyruvate + H2O -> Hydroxypyruvate + Phosphate in the default. 3-phosphohydroxypyruvate phosphatase, encoded by I6J27_01865.
- H+ (h_e) + Hypoxanthine (hxan_e) -> H+ (h_c) + Hypoxanthine (hxan_c) in the default. Hypoxanthine reversible transport via proton symport, encoded by I6J27_12195. MetaNetX MNXR100748.
- Hexanoate (n-C6:0) (hxa_e) <-> Hexanoate (n-C6:0) (hxa_p) in the default. Hexanoate transport via diffusion (extracellular to periplasm), no gene assigned. MetaNetX MNXR100750.
- ATP + CoA + H+ + Hexanoate (n-C6:0) -> AMP + H+ + Hexanoyl-CoA (n-C6:0CoA) + Diphosphate in the default. Fatty-acid-CoA ligase (hexanoate transport via vectoral Co-A coupling), encoded by I6J27_01040 or I6J27_01055. MetaNetX MNXR99204.
- ATP + H2O + L-Isoleucine -> ADP + H+ + L-Isoleucine + Phosphate in the default. L-isoleucine transport via ABC system, encoded by I6J27_08995 or I6J27_08990. Rhea 29819, 29820; MetaNetX MNXR100821.
- H+ (h_e) + L-Isoleucine (ile__L_e) -> H+ (h_c) + L-Isoleucine (ile__L_c) in the default. L isoleucine reversible transport via proton symport, encoded by I6J27_03370 or I6J27_06500 or (I6J27_03365 and I6J27_03370). MetaNetX MNXR100822.
- L-Isoleucine (ile__L_e) <-> L-Isoleucine (ile__L_p) in the default. L-isoleucine transport via diffusion (extracellular to periplasm), no gene assigned. MetaNetX MNXR100824.
- ATP + H2O + L-Isoleucine -> ADP + H+ + L-Isoleucine + Phosphate in the default. L-isoleucine transport via ABC system (periplasm), encoded by I6J27_08220. Rhea 29819, 29820; MetaNetX MNXR100821.
- Myo-Inositol (inost_e) <-> Myo-Inositol (inost_c) in the default. Myo-Inositol transport (transport mechanism unknown - evidence from biolog data), no gene assigned.
- ATP + H2O + Myo-Inositol -> ADP + H+ + Myo-Inositol + Phosphate in the default. Inositol transport in via ABC transport, encoded by I6J27_08570. MetaNetX MNXR100846.
- H+ (h_e) + Myo-Inositol (inost_e) -> H+ (h_c) + Myo-Inositol (inost_c) in the default. Inositol transport in via proton symport, encoded by I6J27_05505. MetaNetX MNXR100841.
- L-alanine-L-glutamate (LalaLglu_e) <-> L-alanine-L-glutamate (LalaLglu_p) in the default. L-alanyl-L-glutamate transport via diffusion (extracellular to periplasm), no gene assigned. Rhea 35135, 35136; MetaNetX MNXR101005.
- L-alanine-L-glutamate + ATP + H2O -> L-alanine-L-glutamate + ADP + H+ + Phosphate in the default. L Alaninylglutamate  LalaLglu  transport via ABC system  periplasm, encoded by I6J27_06475 and I6J27_06480.
- L-alanine-L-glutamate + H2O -> L-Alanine + L-Glutamate in the default. L-alanyl-gamma-L-glutamate peptidase (EC 3.4.13.18), encoded by I6J27_07165. Rhea 29335, 29336; MetaNetX MNXR101011.
- H+ (h_e) + Lactose (lcts_e) -> H+ (h_c) + Lactose (lcts_c) in the default. Lactose transport via proton symport, no gene assigned. Rhea 28867, 28868; MetaNetX MNXR101025.
- H+ (h_p) + Lactose (lcts_c) -> H+ (h_c) + Lactose (lcts_p) in the default. Lactose transport via proton aniport (periplasm), encoded by I6J27_13420 or I6J27_01780. Rhea 28863, 28864; MetaNetX MNXR101026.
- H2O + Lactose -> D-Galactose + D-Glucose in the default. B-galactosidase (EC 3.2.1.108, 3.2.1.23), no gene assigned. Rhea 10076, 10077; KEGG R01100, R06114; MetaNetX MNXR101000.
- ATP + D-Glucose + H2O -> ADP + D-Glucose + H+ + Phosphate in the default. D-glucose transport via ABC system (periplasm) (EC 3.6.3.17), encoded by I6J27_05690. MetaNetX MNXR100236.
- D-Glucose (glc__D_p) + H+ (h_p) -> D-Glucose (glc__D_c) + H+ (h_c) in the default. D-glucose transport in via proton symport (periplasm), encoded by I6J27_05505. MetaNetX MNXR100238.
- Leucylleucine (leuleu_e) <-> Leucylleucine (leuleu_p) in the default. Leucylleucine transport via diffusion  extracellular to periplasm, no gene assigned.
- ATP + H2O + Leucylleucine -> ADP + H+ + Leucylleucine + Phosphate in the default. L leucylleucine  leuleu  transport via ABC system  periplasm, encoded by I6J27_06475 and I6J27_06480.
- ATP + H2O + L-Leucine -> ADP + H+ + L-Leucine + Phosphate in the default. L-leucine transport via ABC system, encoded by I6J27_08995 or I6J27_08990. Rhea 29807, 29808; MetaNetX MNXR101054.
- ATP + H2O + L-Leucine -> ADP + H+ + L-Leucine + Phosphate in the default. L-leucine transport via ABC system (periplasm), encoded by I6J27_08220. Rhea 29807, 29808; MetaNetX MNXR101054.
- H+ (h_e) + L-Leucine (leu__L_e) -> H+ (h_c) + L-Leucine (leu__L_c) in the default. L leucine reversible transport via proton symport, encoded by I6J27_12760 or I6J27_03370 or I6J27_06500 or (I6J27_03365 and I6J27_03370). MetaNetX MNXR101055.
- H+ (h_e) + Lipoate (lipoate_e) -> H+ (h_c) + Lipoate (lipoate_c) in the default. Lipoate transport via proton symport, encoded by I6J27_11235.
- ATP + H+ + Lipoate -> Lipoyl-AMP + Diphosphate in the default. Lipoate-ATP adenylate transferase, encoded by I6J27_11235.
- Lipoyl-AMP -> AMP + Lipoate (protein bound) in the default. Lipoyl-adenylate protein ligase, encoded by I6J27_11235. MetaNetX MNXR101080.
- ATP + H2O + Lysine-glutamine-glycine tripeptide -> ADP + H+ + Lysine-glutamine-glycine tripeptide + Phosphate in the default. Tripeptide transport, encoded by I6J27_06175.
- H2O + Lysine-glutamine-glycine tripeptide -> L-Glutamate + Glycine + L-Lysine in the default. Aminopeptidase, encoded by I6J27_08975.
- H+ (h_p) + L-Lysine (lys__L_c) -> H+ (h_c) + L-Lysine (lys__L_p) in the default. L-lysine transport out via proton antiport (cytoplasm to periplasm), no gene assigned. MetaNetX MNXR101267.
- ATP + H2O + L-Lysine -> ADP + H+ + L-Lysine + Phosphate in the default. L-lysine transport via ABC system (periplasm) (EC 3.6.3.21), encoded by I6J27_08220 or I6J27_08990 or (I6J27_08995 and I6J27_08990). Rhea 29887, 29888; MetaNetX MNXR101265.
- H+ (h_e) + L-Lysine (lys__L_c) -> H+ (h_c) + L-Lysine (lys__L_e) in the default. L lysine transport out via proton antiport reversible, encoded by I6J27_10420. MetaNetX MNXR101267.
- ATP + H2O + L-Lysine -> ADP + H+ + L-Lysine + Phosphate in the default. L-lysine transport via ABC system (EC 3.6.3.21), encoded by I6J27_08995 or I6J27_08990. Rhea 29887, 29888; MetaNetX MNXR101265.
- L-Lysine (lys__L_e) <-> L-Lysine (lys__L_c) in the default. LYStiDF, encoded by I6J27_12760. MetaNetX MNXR101269.
- H+ (h_e) + L-Lactate (lac__L_e) -> H+ (h_c) + L-Lactate (lac__L_c) in the default. L lactate reversible transport via proton symport, encoded by I6J27_10815. Rhea 29415, 29416; MetaNetX MNXR101277.
- L-Lactate (lac__L_e) <-> L-Lactate (lac__L_p) in the default. L-lactate transport via diffusion (extracellular to periplasm), no gene assigned. Rhea 34987, 34988; MetaNetX MNXR100999.
- H+ (h_p) + L-Lactate (lac__L_p) -> H+ (h_c) + L-Lactate (lac__L_c) in the default. L-lactate reversible transport via proton symport (periplasm), encoded by I6J27_10815. Rhea 29415, 29416; MetaNetX MNXR101277.
- ATP + H2O + Maltoheptaose -> ADP + H+ + Maltoheptaose + Phosphate in the default. MALTHPabc, encoded by I6J27_13210 and I6J27_13205. MetaNetX MNXR101352.
- Maltoheptaose + Phosphate <-> D-Glucose 1-phosphate + Maltohexaose in the default. Maltodextrin phosphorylase (maltoheptaose) (EC 2.4.1.1), encoded by I6J27_07635. MetaNetX MNXR101634.
- D-Glucose 1-phosphate + H2O -> D-Glucose + Phosphate in the default. Glucose-1-phosphatase (EC 3.1.3.10), encoded by I6J27_02655 or I6J27_04140. Rhea 19933, 19934; KEGG R00304; MetaNetX MNXR99844.
- Maltopentaose + Phosphate <-> D-Glucose 1-phosphate + Maltotetraose in the default. Maltodextrin phosphorylase (maltopentaose) (EC 2.4.1.1), encoded by I6J27_07635. Rhea 29647, 29648; MetaNetX MNXR101632.
- Maltohexaose + Phosphate <-> D-Glucose 1-phosphate + Maltopentaose in the default. Maltodextrin phosphorylase (maltohexaose) (EC 2.4.1.1), encoded by I6J27_07635. Rhea 29683, 29684; MetaNetX MNXR101633.
- Maltose + Maltopentaose -> D-Glucose + Maltohexaose in the default. Amylomaltase (maltopentaose) (EC 2.4.1.25), encoded by I6J27_06580. MetaNetX MNXR95802.
- Maltose + Maltohexaose -> D-Glucose + Maltoheptaose in the default. Amylomaltase (maltohexaose) (EC 2.4.1.25), encoded by I6J27_06580. MetaNetX MNXR95803.
- Maltose + Maltotetraose -> D-Glucose + Maltopentaose in the default. Amylomaltase (maltotetraose) (EC 2.4.1.25), encoded by I6J27_06580. MetaNetX MNXR95801.
- H2O + Maltotetraose -> D-Glucose + Maltotriose in the default. Maltodextrin glucosidase (maltotetraose), encoded by I6J27_12390. MetaNetX MNXR101620.
- Maltose + Maltotriose -> D-Glucose + Maltotetraose in the default. Amylomaltase (maltotriose) (EC 2.4.1.25), encoded by I6J27_06580. MetaNetX MNXR95800.
- H2O + Maltotriose -> D-Glucose + Maltose in the default. Maltodextrin glucosidase (maltotriose) (EC 3.2.1.20), encoded by I6J27_12390. MetaNetX MNXR101619.
- Trehalose <-> Maltose in the default. Maltose trehalose isomerase (EC 5.4.99.16), encoded by I6J27_13225. Rhea 15145, 15146; KEGG R01557, R06218; MetaNetX MNXR101757.
- Maltose + Phosphate -> H2O + Maltose 6'-phosphate in the default. MNXR86162, encoded by I6J27_11870.
- ATP + H2O + Maltose -> ADP + H+ + Maltose + Phosphate in the default. Maltose transport via ABC system (EC 3.6.3.19), encoded by I6J27_13195 or (I6J27_13200 and I6J27_13210 and I6J27_13205). Rhea 22132, 22133; MetaNetX MNXR101362.
- Maltose + Phosphoenolpyruvate -> Maltose 6'-phosphate + Pyruvate in the default. Maltose transport via PEP:Pyr PTS, encoded by I6J27_08280 and I6J27_08295. MetaNetX MNXR101363.
- H+ (h_e) + L-Malate (mal__L_e) -> H+ (h_c) + L-Malate (mal__L_c) in the default. L malate reversible transport via proton symport, encoded by I6J27_10610. MetaNetX MNXR101372.
- L-Malate (mal__L_e) + Sodium (na1_e) -> L-Malate (mal__L_c) + Sodium (na1_c) in the default. Namalate symporter, encoded by I6J27_02340. MetaNetX MNXR101368.
- L-Malate (mal__L_e) + Sodium (na1_e) -> L-Malate (mal__L_p) + Sodium (na1_p) in the default. Na+/malate symporter, no gene assigned. MetaNetX MNXR101368.
- 3 H+ (h_p) + L-Malate (mal__L_p) -> 3 H+ (h_c) + L-Malate (mal__L_c) in the default. Malate transport via proton symport (3 H) (periplasm), encoded by I6J27_09265 or I6J27_09585. MetaNetX MNXR101371.
- D-Mannose + Phosphoenolpyruvate -> D-Mannose 6-phosphate + Pyruvate in the default. D-mannose transport via PEP:Pyr PTS, encoded by I6J27_13000 or (I6J27_08280 and I6J27_08295) or (I6J27_08280 and I6J27_08295 and I6J27_13000). MetaNetX MNXR101401.
- H2O + D-Mannose 6-phosphate -> D-Mannose + Phosphate in the default. Mannose 6-phosphate phosphatase, encoded by I6J27_11710 or I6J27_04140. Rhea 28554, 28555; MetaNetX MNXR101671.
- 3-Methylbut-2-enoyl-CoA + ATP + Bicarbonate -> 3-Methylglutaconyl-CoA + ADP + Phosphate + H+ in the default. MCTC_1, encoded by I6J27_07480.
- 3-Methylglutaconyl-CoA + H2O <-> Hydroxymethylglutaryl CoA in the default. Methylglutaconyl-CoA hydratase (EC 4.2.1.18), no gene assigned. MetaNetX MNXR101513.
- Hydroxymethylglutaryl CoA -> Acetoacetate + Acetyl-CoA in the default. HMGL_2, encoded by I6J27_03695.
- 2-C-methyl-D-erythritol 2,4-cyclodiphosphate + NADPH + 3 H+ -> 1-hydroxy-2-methyl-2-(E)-butenyl 4-diphosphate + H2O + NADP+ in the default. 2C-methyl-D-erythritol 2,4 cyclodiphosphate dehydratase, no gene assigned. MetaNetX MNXR101451.
- 1-hydroxy-2-methyl-2-(E)-butenyl 4-diphosphate + NADH -> Dimethylallyl diphosphate + H2O + NAD+ + 2 H+ in the default. 1-hydroxy-2-methyl-2-(E)-butenyl 4-diphosphate reductase (dmpp) (EC 1.17.1.2), encoded by I6J27_09030 or I6J27_11315. MetaNetX MNXR97524.
- 1-hydroxy-2-methyl-2-(E)-butenyl 4-diphosphate + NADH -> H2O + Isopentenyl diphosphate + NAD+ + 2 H+ in the default. 1-hydroxy-2-methyl-2-(E)-butenyl 4-diphosphate reductase (ipdp) (EC 1.17.1.2), encoded by I6J27_09030. MetaNetX MNXR100874.
- Melibiose (melib_e) <-> Melibiose (melib_p) in the default. Melibiose transport via diffusion (extracellular to periplasm), no gene assigned. MetaNetX MNXR138589.
- ATP + H2O + D-Methionine -> ADP + H+ + D-Methionine + Phosphate in the default. D-methionine transport via ABC system, encoded by I6J27_12360 or I6J27_01835 or I6J27_13660 or (I6J27_13655 and I6J27_13665 and I6J27_13660). Rhea 29767, 29768; MetaNetX MNXR101472.
- FAD + H2O + D-Methionine -> 2-keto-4-methylthiobutyrate + FADH2 + Ammonium + 2 H+ in the default. D Amino acid dehydrogenase  D met, encoded by I6J27_08435.
- ATP + H2O + L-Methionine Sulfoxide -> ADP + H+ + L-Methionine Sulfoxide + Phosphate in the default. L-Methionine S-oxide transport via ABC system, encoded by I6J27_13655.
- ATP + H2O + L-methionine-R-sulfoxide -> ADP + H+ + L-methionine-R-sulfoxide + Phosphate in the default. L-Methionine R-oxide transport via ABC system, encoded by I6J27_13655.
- L-methionine-R-sulfoxide + Reduced thioredoxin -> H2O + L-Methionine + Oxidized thioredoxin in the default. L-methionine-R-sulfoxide reductase (EC 1.8.4.14), encoded by I6J27_08650 or I6J27_03315 or I6J27_03920 or (I6J27_03315 and I6J27_04050) or (I6J27_03920 and I6J27_04050). KEGG R07608; MetaNetX MNXR138594.
- H+ + NADPH + Oxidized thioredoxin -> NADP+ + Reduced thioredoxin in the default. Thioredoxin reductase (NADPH) (EC 1.6.4.5, 1.8.1.9), encoded by I6J27_03315 or I6J27_03320 or I6J27_03920. KEGG R02016; MetaNetX MNXR104766.
- Adenosine 5'-phosphosulfate + Reduced thioredoxin -> AMP + 2 H+ + Sulfite + Oxidized thioredoxin in the default. Adenosine 5'-phosphosulfate reductase; (EC 1.8.4.10), encoded by I6J27_03315 or I6J27_03920 or I6J27_04505. KEGG R07176; MetaNetX MNXR95901.
- Hydrogen peroxide + Reduced thioredoxin -> 2 H2O + Oxidized thioredoxin in the default. Hydrogen peroxide reductase (thioredoxin) (EC 1.11.1.15, 1.11.1.16), encoded by I6J27_08335 or I6J27_03315 or I6J27_03920 or I6J27_05710 or (I6J27_08335 and I6J27_03315) or (I6J27_03315 and I6J27_05710). MetaNetX MNXR104815.
- ATP + H2O + L-Methionine -> ADP + H+ + L-Methionine + Phosphate in the default. L-methionine transport via ABC system, encoded by I6J27_08995 or I6J27_13665 or I6J27_01835 or I6J27_08990 or I6J27_13660 or (I6J27_13655 and I6J27_13660) or (I6J27_13665 and I6J27_13660) or (I6J27_13655 and I6J27_13665 and I6J27_13660). Rhea 29779, 29780; MetaNetX MNXR101489.
- L-Methionine (met__L_e) <-> L-Methionine (met__L_p) in the default. L-methionine transport via diffusion (extracellular to periplasm), no gene assigned. MetaNetX MNXR101493.
- ATP + H2O + L-Methionine -> ADP + H+ + L-Methionine + Phosphate in the default. L-methionine transport via ABC system (periplasm), encoded by I6J27_08220 or I6J27_13660. Rhea 29779, 29780; MetaNetX MNXR101489.
- Fumarate (fum_e) + Sodium (na1_e) -> Fumarate (fum_c) + Sodium (na1_c) in the default. Na+/fumarate symporter, encoded by I6J27_02340.
- Magnesium (mg2_c) <-> Magnesium (mg2_e) in the default. Magnesium transport in/out via permease (no H+), encoded by I6J27_09430. Rhea 29827, 29828; MetaNetX MNXR101507.
- D-Mannitol 1-phosphate (mnl1p_e) <-> D-Mannitol 1-phosphate (mnl1p_c) in the default. D-Mannitol 1-phosphate transport (transport mechanism unknown - evidence from biolog data), no gene assigned.
- D-Mannitol + Phosphoenolpyruvate -> D-Mannitol 1-phosphate + Pyruvate in the default. Mannitol transport via PEP:Pyr PTS, encoded by I6J27_08280 and I6J27_08295. MetaNetX MNXR101677.
- 2 Undecaprenyl-diphospho-N-acetylmuramoyl-(N-acetylglucosamine)-L-ala-D-glu-meso-2,6-diaminopimeloyl-D-ala-D-ala -> Two linked disacharide pentapeptide murein units (uncrosslinked, middle of chain) + 2 Undecaprenyl diphosphate in the default. Murein polymerizing transglycosylase, encoded by I6J27_02010 or I6J27_03340 or (I6J27_07360 and I6J27_03340) or (I6J27_02010 and I6J27_03340) or (I6J27_07360 and I6J27_02010 and I6J27_03340). MetaNetX MNXR143249.
- Two linked disacharide pentapeptide murein units (uncrosslinked, middle of chain) -> D-Alanine + Two disacharide linked murein units, pentapeptide crosslinked tetrapeptide (A2pm->D-ala) (middle of chain) in the default. Murein crosslinking transpeptidase 1A:(A2pm->D-ala) (periplasm), encoded by I6J27_07940 or I6J27_02010 or I6J27_03070. MetaNetX MNXR101426.
- H2O + Two disacharide linked murein units, pentapeptide crosslinked tetrapeptide (A2pm->D-ala) (middle of chain) -> D-Alanyl-D-alanine + Two disacharide linked murein units, tripeptide crosslinked tetrapeptide (A2pm->D-ala) (middle of chain) in the default. Murein L,D-carboxypeptidase (murein5px4p) (periplasm) (EC 3.4.17.13), no gene assigned. MetaNetX MNXR143237.
- D-Alanyl-D-alanine + ATP + H2O -> ADP + D-Alanyl-D-alanine + H+ + Phosphate in the default. D-alanyl-D-alanine (DalaDala) transport via ABC system (periplasm), encoded by I6J27_05910 or (I6J27_01465 and I6J27_06485) or (I6J27_06475 and I6J27_06480). MetaNetX MNXR95677.
- D-Alanyl-D-alanine + H2O -> 2 D-Alanine in the default. D-alanine-D-alanine dipeptidase (EC 3.4.13.22), encoded by I6J27_13385. Rhea 20661, 20662; KEGG R07651; MetaNetX MNXR95675.
- H2O + Two disacharide linked murein units, tripeptide crosslinked tetrapeptide (A2pm->D-ala) (middle of chain) -> Two linked disacharide tetrapeptide and tripeptide murein units (uncrosslinked, middle of chain) in the default. Murein D,D-endopeptidase (murein3px4p) (periplasm), encoded by I6J27_09680 or I6J27_12000 or I6J27_07245. MetaNetX MNXR101435.
- Two linked disacharide tetrapeptide and tripeptide murein units (uncrosslinked, middle of chain) -> N-Acetyl-D-glucosamine(anhydrous)N-Acetylmuramyl-tripeptide + N-Acetyl-D-glucosamine(anhydrous)N-Acetylmuramyl-tetrapeptide in the default. Murein lytic transglycosylase (murein4p3p) (periplasm), encoded by I6J27_08940. MetaNetX MNXR143246.
- N-Acetyl-D-glucosamine(anhydrous)N-Acetylmuramyl-tripeptide + H2O -> L-alanine-D-glutamate-meso-2,6-diaminoheptanedioate + N-Acetyl-D-glucosamine(anhydrous)N-Acetylmuramic acid in the default. N-Acetyl-D-glucosamine(anhydrous)N-Acetylmuramyl-tripeptide amidase (periplasm), no gene assigned. MetaNetX MNXR95543.